A biochemical reaction

Equation
Chondroitin 6-sulfate <=> n 4-Deoxy-beta-D-gluc-4-enuronosyl-(1,3)-N-acetyl-D-galactosamine 6-sulfate

Compounds
- Chondroitin 6-sulfate (C00635, (C14H21NO14S)n)
- 4-Deoxy-beta-D-gluc-4-enuronosyl-(1,3)-N-acetyl-D-galactosamine 6-sulfate (C04865, C14H21NO14S)

This reaction is chondroitin-sulfate-C lyase.
KEGG reaction R10872

Enzymes
- chondroitin-sulfate-ABC endolyase (EC 4.2.2.20)
- chondroitin-sulfate-ABC exolyase (EC 4.2.2.21)
- chondroitin AC lyase (EC 4.2.2.5)
